RHEA:24664: 2 N(omega)-hydroxy-L-arginine + NADPH + 2 O2 = 2 L-citrulline + 2 nitric oxide + NADP(+) + 2 H2O + H(+)

Participants:
- 2 x N(omega)-hydroxy-L-arginine [N5-[(hydroxyamino)(imino)methyl]-L-ornithinium(1+)]: CHEBI:60107; formula C6H15N4O3, charge 1; SMILES [NH2+]=C(NO)NCCC[C@H]([NH3+])C(=O)[O-]
- 2 x O2 [dioxygen]: CHEBI:15379; formula O2, charge 0; SMILES O=O
- NADPH [NADPH(4−)]: CHEBI:57783; formula C21H26N7O17P3, charge -4; SMILES NC(=O)C1=CN([C@@H]2O[C@H](COP(=O)([O-])OP(=O)([O-])OC[C@H]3O[C@@H](n4cnc5c(N)ncnc54)[C@H](OP(=O)([O-])[O-])[C@@H]3O)[C@@H](O)[C@H]2O)C=CC1
- 2 x L-citrulline [L-citrulline zwitterion]: CHEBI:57743; formula C6H13N3O3, charge 0; SMILES NC(=O)NCCC[C@H]([NH3+])C(=O)[O-]
- 2 x nitric oxide: CHEBI:16480; formula NO, charge 0; SMILES [N]=O
- 2 x H2O [water]: CHEBI:15377; formula H2O, charge 0; SMILES O
- NADP(+) [NADP(3−)]: CHEBI:58349; formula C21H25N7O17P3, charge -3; SMILES NC(=O)c1ccc[n+]([C@@H]2O[C@H](COP(=O)([O-])OP(=O)([O-])OC[C@H]3O[C@@H](n4cnc5c(N)ncnc54)[C@H](OP(=O)([O-])[O-])[C@@H]3O)[C@@H](O)[C@H]2O)c1
- H(+) [hydron]: CHEBI:15378; formula H, charge 1; SMILES [H+]
Reaction SMILES (left to right): [NH2+]=C(NO)NCCC[C@H]([NH3+])C(=O)[O-].[NH2+]=C(NO)NCCC[C@H]([NH3+])C(=O)[O-].NC(=O)C1=CN([C@@H]2O[C@H](COP(=O)([O-])OP(=O)([O-])OC[C@H]3O[C@@H](N4C=NC5=C4N=CN=C5N)[C@H](OP(=O)([O-])[O-])[C@@H]3O)[C@@H](O)[C@H]2O)C=CC1.O=O.O=O>>NC(=O)NCCC[C@H]([NH3+])C(=O)[O-].NC(=O)NCCC[C@H]([NH3+])C(=O)[O-].[N]=O.[N]=O.NC(=O)C1=CC=C[N+]([C@@H]2O[C@H](COP(=O)([O-])OP(=O)([O-])OC[C@H]3O[C@@H](N4C=NC5=C4N=CN=C5N)[C@H](OP(=O)([O-])[O-])[C@@H]3O)[C@@H](O)[C@H]2O)=C1.[H]O[H].[H]O[H].[H+]
Status: approved, chemically balanced.
Cross-references: MetaCyc RXN-13565; MetaCyc RXN-13567; KEGG R00111
Comment: RHEA:24664 part of RHEA:19897.

Literature: PMID:7539994, PMID:19230661
